Possible Homo sapiens genes, matched automatically to the figure's text: RHOA, LIMK2, GFAP

Caption: Main targets of RhoA and ROCK, involved in organization of the cytoskeleton. Arrows carrying a stop sign symbolize inactivation; arrows without a stop sign indicate activation. Molecules attached to numbered arrows lead to the following effects: 1 = decreased depolymerization of actin filaments; 2 = stress fiber formation and increased contractility; 3 = actin polymerization regulation → contractile ring → cytokinesis; 4 = also involved in formation of contractile ring → cytokinesis; 5 = disrupted actin binding activity/signaling mainly unknown so far; 6 = actin-cytoskeletal reorganization; 7 = assembly of actin filaments (spectrin-actin meshwork beneath plasma membranes); 8 = actin organization and focal adhesions; 9 = disruption of intermediate filaments. ? = pathway that is not yet known; P = phosphorylated molecule; RhoA = Ras homology gene family member A; ROCK = Rho-associated coiled-coil-containing protein kinase; CitK = citron kinase; mDia = mammalian diaphanous; CPI-17 = protein kinase C-potentiated inhibitor of 17 kDa; LIMK1/2 = LIM-domaincontaining protein kinases 1 and 2; MLC = myosin-II regulatory light chain; MLCP = myosin-II regulatory light chain phosphatase; NHE1 = Na+/H+-exchanger-1; FABPs = F-actin binding proteins; ERM = ezrin-radixin-moesin; GFAP = glial fibrillary acidic protein; NF-L = neurofilament protein.
Paper: ROCK and Rho: Biochemistry and Neuronal Functions of Rho-Associated Protein Kinases. ANDRÉ SCHMANDKE, et al. Neuroscientist. ;13(5):454-469. PMC2849133, F4
Pathway figure: Main targets of RhoA and ROCK, involved in organization of the cytoskeleton
